EC 2.7.1.53: L-xylulokinase (BRENDA)
Reaction: ATP + L-xylulose = ADP + L-xylulose 5-phosphate
Class: Transferases > Transferring phosphorus-containing groups > Phosphotransferases with an alcohol group as acceptor
Synonyms: kinase, L-xylulo- (phosphorylating)
BRENDA pathways: degradation of pentoses
KEGG pathways: Ascorbate and aldarate metabolism; Pentose and glucuronate interconversions
MetaCyc pathways: L-ascorbate degradation II (bacterial, aerobic); L-lyxose degradation

Doten, R.C.; Mortlock, R.P. Characterization of xylitol-utilizing mutants of Erwinia uredovora (1985), J. Bacteriol., 161, 529-533.
Organisms: Pantoea ananatis
Protein: mutant strains DM101 and DM121
Substrates and products: ATP + L-xylulose -> ADP + L-xylulose 5-phosphate

Anderson, R.L.; Wood, W.A. Purification and properties of L-xylulokinase (1962), J. Biol. Chem., 237, 1029-1033.
Organisms: Klebsiella aerogenes
Natural substrates and products: ATP + L-xylulose -> ADP + L-xylulose 5-phosphate (involved in pentose metabolism)
Substrates and products: ATP + D-xylulose -> ?; ATP + L-xylulose -> ADP + L-xylulose 5-phosphate (specific for L-isomer, no phosphorylation of D-xylulose, D-/L-ribulose, D-/L-xylose, D-/L-arabinose, D-lyxose, D-ribose, D-/L-glucose, D-fructose, L-sorbose, D-mannose, D-galactose, D-altrose, D-/L-fucose, L-rhamnose, L-erythrulose, D-/L-arabitol, xylitol, ribitol or erythritol)
Metals and ions: Mg2+ (requirement); no activation by Mn2+
Activators (+): glutathione (activation)
KM: 0.4 mM for D-xylulose (pH 7.5)
Specific activity: 340.6 µmol/min/mg (pH 7.5)
pH optimum: 7.5

Hardt, N.; Kind, S.; Schoenenberger, B.; Eggert, T.; Obkircher, M.; Wohlgemuth, R. Facile synthesis of D-xylulose-5-phosphate and L-xylulose-5-phosphate by xylulokinase-catalyzed phosphorylation (2020), Biocatal. Biotransform., 38, 35-45 .
Organisms: Escherichia coli, Escherichia coli K12
Protein: lyx (P37677) [Escherichia coli, Escherichia coli K12]
Natural substrates and products: ATP + L-xylulose -> ADP + L-xylulose 5-phosphate [Escherichia coli, Escherichia coli K12]
Cloning: expression in Escherichia coli BL21(DE3) [Escherichia coli]
Names used: lyx [Escherichia coli]